UMP biosynthesis via de novo pathway in Pyrobaculum aerophilum (strain ATCC 51768 / DSM 7523 / JCM 9630 / CIP 104966 / NBRC 100827 / IM2)

Class: Pyrimidine metabolism

Sub-pathway: (S)-dihydroorotate from bicarbonate
Step 1 of 3: Carbamoyl phosphate synthase small chain, gene carA (PAE0946), UniProt Q8ZY49, EC 6.3.5.5
  hydrogencarbonate + L-glutamine + 2 ATP + H2O = carbamoyl phosphate + L-glutamate + 2 ADP + phosphate + 2 H(+) [RHEA:18633]
  L-glutamine + H2O = L-glutamate + NH4(+) [RHEA:15889]
  Function: Small subunit of the glutamine-dependent carbamoyl phosphate synthetase (CPSase). CPSase catalyzes the formation of carbamoyl phosphate from the ammonia moiety of glutamine, carbonate, and phosphate donated by ATP, constituting the first step of 2 biosynthetic pathways, one leading to arginine and/or urea and the other to pyrimidine nucleotides. The small subunit (glutamine amidotransferase) binds and cleaves glutamine to supply the large subunit with the substrate ammonia.
  Evidence for the pathway: by sequence model
Step 1 of 3: Carbamoyl phosphate synthase large chain, gene carB (PAE0947), UniProt Q8ZY48, EC 6.3.4.16, 6.3.5.5
  hydrogencarbonate + L-glutamine + 2 ATP + H2O = carbamoyl phosphate + L-glutamate + 2 ADP + phosphate + 2 H(+) [RHEA:18633]
  hydrogencarbonate + NH4(+) + 2 ATP = carbamoyl phosphate + 2 ADP + phosphate + 2 H(+) [RHEA:18029]
  Cofactors: Mg(2+), Mn(2+)
  Evidence for the pathway: by sequence model
Step 2 of 3: Aspartate carbamoyltransferase catalytic subunit, gene pyrB (PAE0770), UniProt Q8ZYH7, EC 2.1.3.2
  carbamoyl phosphate + L-aspartate = N-carbamoyl-L-aspartate + phosphate + H(+) [RHEA:20013]
  Evidence for the pathway: by sequence model
Step 3 of 3: Dihydroorotase, gene pyrC (PAE0322), UniProt Q8ZZC7, EC 3.5.2.3
  (S)-dihydroorotate + H2O = N-carbamoyl-L-aspartate + H(+) [RHEA:24296]
  Cofactors: Zn(2+)
  Evidence for the pathway: by sequence model

Sub-pathway: UMP from orotate
Step 1 of 2: Orotate phosphoribosyltransferase, gene pyrE (PAE3264), UniProt Q8ZTG3, EC 2.4.2.10
  orotidine 5'-phosphate + diphosphate = orotate + 5-phospho-alpha-D-ribose 1-diphosphate [RHEA:10380]
  Cofactors: Mg(2+)
  Function: Catalyzes the transfer of a ribosyl phosphate group from 5-phosphoribose 1-diphosphate to orotate, leading to the formation of orotidine monophosphate (OMP).
  Evidence for the pathway: by sequence model
